Regulator: PRDM2 (PR/SET domain 2)
Species: Homo sapiens
Database: CollecTRI2
Regulator class: DNA-binding transcription factor
Content: signed links from curated resources and from text mining of abstracts (ExTRI2); counts in brackets are statements of an increase or a decrease

Activated targets (12):
- CASP3 (caspase 3): ExTRI2; PMID 26690953
- CDKN1A (cyclin dependent kinase inhibitor 1A): ExTRI2; PMID 32044406
- CDKN1B (cyclin dependent kinase inhibitor 1B): ExTRI2; PMID 32044406
- DRD2 (dopamine receptor D2): ExTRI2; PMID 25884948
- ESR1 (estrogen receptor 1): ExTRI2 (3 up, 0 down); PMID 11544182, 18037365, 17356055
- HMOX1 (heme oxygenase 1): ExTRI2, GOA, SIGNOR (4 up, 0 down); PMID 8654390
- IL6 (interleukin 6): ExTRI2; PMID 20557878
- JUN (Jun proto-oncogene, AP-1 transcription factor subunit): ExTRI2; PMID 18852888
- NFATC1 (nuclear factor of activated T cells 1): ExTRI2, GEREDB; PMID 20417662
- TNF (tumor necrosis factor): ExTRI2; PMID 20557878
- TP53 (tumor protein p53): ExTRI2 (6 up, 0 down); PMID 20594067, 26690953, 20557878, 31931413
- TXNIP (thioredoxin interacting protein): ExTRI2; PMID 28243945

Repressed targets (9):
- AKT1 (AKT serine/threonine kinase 1): ExTRI2; PMID 16953217
- AKT3 (AKT serine/threonine kinase 3): ExTRI2 (0 up, 4 down); PMID 29367689, 26709097
- HOTAIRM1 (HOXA transcript antisense RNA, myeloid-specific 1): ExTRI2; PMID 32964965
- IGF1 (insulin like growth factor 1): ExTRI2, GEREDB (0 up, 3 down); PMID 19602237, 16953217, 18246120
- MAPK3 (mitogen-activated protein kinase 3): ExTRI2; PMID 16953217
- MYC (MYC proto-oncogene, bHLH transcription factor): ExTRI2, NTNU Curated (0 up, 5 down); PMID 16356493, 32044406
- PCNA (proliferating cell nuclear antigen): ExTRI2; PMID 29575614
- PRL (prolactin): ExTRI2; PMID 25884948
- UBE2C (ubiquitin conjugating enzyme E2 C): ExTRI2; PMID 28560012

Targets with no sign in the literature, given a positive sign by the database's default rules (6):
- CCNA2 (cyclin A2): ExTRI2; PMID 26040698
- KMT5A (lysine methyltransferase 5A): TRRUST; PMID 24423864
- MECOM (MDS1 and EVI1 complex locus): ExTRI2; PMID 9088932
- EGR1 (early growth response 1): ExTRI2; PMID 2064996
- IKZF1 (IKAROS family zinc finger 1): ExTRI2; PMID 7969165
- MYOG (myogenin): ExTRI2; PMID 26040698
